RHEA:11472: N-methyl-L-amino-acid oxidase

Enzyme classification: EC 1.5.3.2, N-methyl-L-amino-acid oxidase
Equation: an N-methyl-L-amino acid + O2 + H2O = an L-alpha-amino acid + formaldehyde + H2O2
Left side:
- an N-methyl-L-amino acid [N-methyl-L-α-amino acid zwitterion]: CHEBI:86139; formula C3H6NO2R, charge 0; SMILES *[C@H]([NH2+]C)C(=O)[O-]
- O2 [dioxygen]: CHEBI:15379; formula O2, charge 0; SMILES O=O
- H2O [water]: CHEBI:15377; formula H2O, charge 0; SMILES O
Right side:
- an L-alpha-amino acid [L-α-amino acid zwitterion]: CHEBI:59869; formula C2H4NO2R, charge 0; SMILES *[C@H]([NH3+])C(=O)[O-]
- formaldehyde: CHEBI:16842; formula CH2O, charge 0; SMILES C=O
- H2O2 [hydrogen peroxide]: CHEBI:16240; formula H2O2, charge 0; SMILES OO
Reaction SMILES (left to right): *[C@H]([NH2+]C)C(=O)[O-].O=O.[H]O[H]>>*[C@H]([NH3+])C(=O)[O-].[H]C([H])=O.[H]OO[H]
Status: approved, chemically balanced.
Gene Ontology function: GO:0050131 N-methyl-L-amino-acid oxidase activity
Cross-references: MetaCyc N-METHYL-L-AMINO-ACID-OXIDASE-RXN; KEGG R01264
General form of 2 reaction(s):
- N(6)-methyl-L-lysine + O2 + H2O = L-lysine + formaldehyde + H2O2 (RHEA:23200)
- N(alpha)-methyl-L-tryptophan + O2 + H2O = L-tryptophan + formaldehyde + H2O2 (RHEA:28006)

Literature: PMID:13192101
